Growth Disorders
Organism: Homo sapiens
Source: DisGeNet, disease

Members (36):
ACHE, ADAMTSL2, AFF4, AHR, ATP7A, ATRX, AVPR2, BUB1B, CBL, CNTN4, CYP1A2, DNMT3A, ERCC6, FGD1, GH1, H4C4, HMOX1, IDH2, IGF1R, IGF2, IGFALS, KCNMA1, LPAR1, LTBP3, MIR17HG, NPPC, PIK3CA, PQBP1, PTHLH, RAB40AL, RAI1, RNF135, SECISBP2, SH3PXD2B, TBX15, TINF2